Relations of Homo sapiens DHX34 in Comparative Toxicogenomics Database, through Pathway Commons
Pathway Commons computed the links between genes from records about chemicals. Many just mean that two genes share a chemical or a treatment in the cited papers.

DHX34 is affected by 17beta-estradiol [PMID 31614463]; 2,3,7,8-tetrachlorodibenzodioxine [PMID 19933214, 21296121, 33387578]; CGP 52608 [PMID 28238834]; FR900359 [PMID 37730182]; N(alpha)-methyl-L-tryptophan [PMID 31054353]; aflatoxin B1 [PMID 30157460]; atrazine [PMID 22378314]; benzo[a]pyrene [PMID 30157460]; bisphenol A [PMID 25047013, 25181051]; cyclosporin A [PMID 20106945]; dicrotophos [PMID 28302478]; hydrogen peroxide [PMID 20044591]; ozone [PMID 35430440]; paracetamol [PMID 26690555, 29067470].
DHX34 is in a complex with RORA.